Curated chemical-gene interactions, Comparative Toxicogenomics Database
Organism: Mus musculus

Effects on cell and tissue processes:
- the compound results in increased positive regulation of cell death, in Mammary Glands, Animal, Cells, Cultured (PMID 25330770)

Compound: NSC 663284 (MeSH C440614)
